The canonical Hedgehog signalling pathway in mammals
The Hedgehog signalling pathway in breast development, carcinogenesis and cancer therapy. Mun Hui, et al. Breast Cancer Res. 2013;15(2):203-203. PMC3672663, F1

Model of the canonical Hedgehog signalling pathway in mammals. (A) In the absence of Hedgehog (Hh) ligand, the receptor Patched (Ptch) inhibits the activation of Smoothened (Smo) by preventing its surface translocation into the cilium. The Glioma-associated (GLI) proteins are phosphorylated and processed to truncated repressor forms. This inactive GLI protein complex functions as a transcriptional repressor of Hh target gene expression. Suppressor of fused (SUFU) inhibits GLI1 and GLI2 from entering the nucleus by sequestering the complex to the microtubules and represses transcription. (B) The binding of Hh ligands to Ptch releases the repression on Smo, leading to the movement of Smo from an intracellular vesicle to the tip of the primary cilium. Activated GLI proteins then translocate to the nucleus and promote the transcription of target genes. To note, Hh ligand binding is regulated by cell surface proteins: Hh-interacting protein (HHIP) and heparan sulfate proteoglycans (HSPGs) compete with the Hh-binding while GAS1 (Growth arrest-specific gene), Cdo (Commodo) and Boc (Brother of Commodo) proteins facilitate Hh-binding to Ptch.

Candidate Homo sapiens genes, from OCR of the figure and alias matching: SMO, HHIP, SUFU, GAS1, BOC
